EC 2.8.2.19: triglucosylalkylacylglycerol sulfotransferase

Class: Transferases (EC 2.-.-.-) > Transferring sulfur-containing groups (EC 2.8.-.-) > Sulfotransferases (EC 2.8.2.-)
Reaction catalysed:
- an alpha-D-glucosyl-(1->6)-alpha-D-glucosyl-(1->6)-alpha-D-glucosyl-(1->3)-1-alkyl-2-acylglycerol + 3'-phosphoadenylyl sulfate = a 6-sulfo-alpha-D-glucosyl-(1->6)-alpha-D-glucosyl-(1->6)-alpha-D-glucosyl-(1->3)-1-alkyl-2-acylglycerol + adenosine 3',5'-bisphosphate + H(+)
Rhea reactions: an alpha-D-glucosyl-(1->6)-alpha-D-glucosyl-(1->6)-alpha-D-glucosyl-(1->3)-1-alkyl-2-acylglycerol + 3'-phosphoadenylyl sulfate = a 6-sulfo-alpha-D-glucosyl-(1->6)-alpha-D-glucosyl-(1->6)-alpha-D-glucosyl-(1->3)-1-alkyl-2-acylglycerol + adenosine 3',5'-bisphosphate + H(+) (RHEA:13273)
